MTOR
Type: protein
Organism: Homo sapiens
Identifier: P42345
Protein name: Serine/threonine-protein kinase mTOR

Curated causal relations that act on it:
- AKT (protein family: AKT1, AKT2, AKT3) up-regulates MTOR (indirect).
  Evidence (PMID 12782654; Homo sapiens, muscle, skeletal muscle): It was shown recently that akt activates mtor through direct phosphorylation of tsc2 the serine/threonine kinase akt is an upstream positive regulator of the mammalian target of rapamycin (mtor). However, the mechanism by which akt activates mtor is not fully understood. The known pathway by which akt activates mtor is via direct phosphorylation and tuberous sclerosis complex 2 (tsc2), which is a negative regulator of mtor.
- AKT2 (RAC-beta serine/threonine-protein kinase) up-regulates MTOR (indirect).
  Evidence (PMID 12782654; Homo sapiens, muscle, skeletal muscle): It was shown recently that akt activates mtor through direct phosphorylation of tsc2 the serine/threonine kinase akt is an upstream positive regulator of the mammalian target of rapamycin (mtor). However, the mechanism by which akt activates mtor is not fully understood. The known pathway by which akt activates mtor is via direct phosphorylation and tuberous sclerosis complex 2 (tsc2), which is a negative regulator of mtor.
- GOLPH3 (Golgi phosphoprotein 3) up-regulates the activity of MTOR (indirect).
  Evidence (PMID 19553991; Homo sapiens, A-549 cell, 1205-Lu cell): Mechanistically, GOLPH3 regulates cell size, enhances growth factor-induced mTOR signaling in human cancer cells and alters response to mTOR inhibitor in vivo.
- PI3K (complex: PIK3R1, PIK3CA) up-regulates MTOR (indirect).
  Evidence (PMID 18721898; Homo sapiens): Phosphoinositide 3-kinase (pi3k)-dependent activation of the rheb-mtor pathway triggers the simultaneous local synthesis of tc10 and par3.
- PIK3CA (Phosphatidylinositol 4,5-bisphosphate 3-kinase catalytic subunit alpha isoform) up-regulates MTOR (indirect).
  Evidence (PMID 18721898; Homo sapiens): Phosphoinositide 3-kinase (pi3k)-dependent activation of the rheb-mtor pathway triggers the simultaneous local synthesis of tc10 and par3.
- miR-199a (microRNA) up-regulates the activity of MTOR.
  Evidence (PMID 26055960; Homo sapiens): Our results suggest that activating mutation of FLT3 in AML can lead, to increased expression of miR-155, which then causes down-regulation of SPI1 and CEBPB and consequently causes block of myeloid differentiation.
- RHEB (GTP-binding protein Rheb) up-regulates the activity of MTOR by binding.
  Evidence (PMID 20006481; Homo sapiens, HEK-293 cell): Rheb stimulates the phosphorylation of mtor and plays an essential role in regulation of s6k and 4ebp1 in response to nutrients and cellular energy status.
  Evidence (PMID 15854902; Homo sapiens, HEK-293 cell): Rheb binds and regulates the mTOR kinase.
- phosphatidic acid (small molecule) up-regulates MTOR by chemical activation.
  Evidence (PMID 11729323; Homo sapiens): Pa directly interacted with the domain in mtor that is targeted by rapamycin, and this interaction was positively correlated with mtor's ability to activate downstream effectors.
- AKT1 (RAC-alpha serine/threonine-protein kinase) up-regulates MTOR by phosphorylation.
  Evidence (PMID 15829723; Homo sapiens, skeletal muscle): Once phosphorylated, Akt can act on a broad spectrum of substrates that can influence cell survival and proliferation and protein synthesis (65). Phosphorylation of mTOR by Akt leads to mTOR activation (40, 52) and the subsequent activation of p70S6K
- AMPK (complex: PRKAB2, PRKAG1, PRKAA2, PRKAA1, PRKAG3, PRKAG2, PRKAB1) up-regulates the activity of MTOR by phosphorylation at Ser1261 (PMKKLHVsTINLQKA).
  Evidence (PMID 31186373; Mus musculus, MEF cell): AMPK directly activates mTORC2 to promote cell survival during acute energetic stress. AMPK associates with and phosphorylates mTOR within mTORC2., these data indicate that AMPK phosphorylates mTOR on Ser1261 within mTORC2, an event that correlates with increased mTORC2 autophosphorylation and downstream signaling.
- CHUK (Inhibitor of nuclear factor kappa-B kinase subunit alpha) up-regulates the activity of MTOR by phosphorylation at Ser1415 (PTPAILEsLISINNK).
  Evidence (PMID 24990947; Homo sapiens, HEK-293T cell): Importantly, IKKα is shown to phosphorylate mTOR at serine 1415 in a manner dependent on Akt to promote mTORC1 activity. These results demonstrate that IKKα is an effector of Akt in promoting mTORC1 activity.
  Evidence (PMID 27027448; Homo sapiens): In those studies, we found that IKKalpha interacts with and phosphorylates mTOR in the mTORC1 complex to activate mTORC1, and that Akt signaling drives the IKKalpha-mTORC1 interaction. We then studied whether IKKalpha promotes Akt and mTOR activity in other mammalian cancer cell lines.
- MTOR (Serine/threonine-protein kinase mTOR) up-regulates the activity of MTOR by phosphorylation at Ser2481 (TVPESIHsFIGDGLV); acting in mTORC2; target in mTORC2.
  Evidence (PMID 10702316; Homo sapiens, T-lymphocyte): We report here the identification of a FRAP autophosphorylation site. This site, Ser-2481, is located in a hydrophobic region near the conserved carboxyl-terminal FRAP tail. We demonstrate that the COOH-terminal tail is required for FRAP kinase activity and for signaling to the translational regulator p70(s6k) (ribosomal subunit S6 kinase).
  Evidence (PMID 20022946; Mus musculus, NIH-3T3 cell): We have found that in HEK293 cells and 3T3-L1 adipocytes, insulin promotes both raptor- and rictor-associated mTOR Ser(P)-2481 in a wortmannin-sensitive manner. Thus, insulin signals via PI3K to promote both mTORC1- and mTORC2-associated mTOR Ser-2481 autophosphorylation.
- TBK1 (Serine/threonine-protein kinase TBK1) up-regulates the activity of MTOR by phosphorylation at Ser2159 (RIQSIAPsLQVITSK).
  Evidence (PMID 32854217; Homo sapiens): They later demonstrated that TANK-binding kinase 1 (TBK1) interacts with and phosphorylates mTOR on Ser 2159, to promote catalytic activity of mTOR [216].
- RAG1 (V(D)J recombination-activating protein 1) up-regulates MTOR by relocalization.
  Evidence (PMID 22790199; Homo sapiens): Rag gtpases, together with a multi-protein complex called ragulator, mediate amino acid-mediated mtor recruitment to the lysosome surface where mtor becomes activated.
- RAG2 (V(D)J recombination-activating protein 2) up-regulates MTOR by relocalization.
  Evidence (PMID 22790199; Homo sapiens): Rag gtpases, together with a multi-protein complex called ragulator, mediate amino acid-mediated mtor recruitment to the lysosome surface where mtor becomes activated.
- RAGAC (complex: RRAGA, RRAGC) up-regulates the activity of MTOR by relocalization; target in mTORC1.
  Evidence (PMID 20381137; Homo sapiens, HEK-293 cell): The Rag GTPases interact with mTORC1 and are proposed to activate it in response to amino acids by promoting mTORC1 translocation to a membrane-bound compartment that contains the mTORC1 activator, Rheb
- TRAF6 (TNF receptor-associated factor 6) up-regulates the activity of MTOR by ubiquitination.
  Evidence (PMID 23911927; Homo sapiens): Together, these results demonstrate that mTOR polyubiquitination by TRAF6 modulates its activation in response to amino acids and point to a role for K63 ubiquitin modification as a sensor of nutrient status.
- AMPK (complex: PRKAB2, PRKAG1, PRKAA2, PRKAA1, PRKAG3, PRKAG2, PRKAB1) down-regulates the activity of MTOR (indirect).
  Evidence (PMID 30274374; Homo sapiens): AMPK inhibits the mTOR pathway through phosphorylation and activation of tuberous sclerosis protein 2 (TSC2) and causes direct activation of unc-51-like autophagy activating kinase 1 (ULK1) via phosphorylation of Ser555, thus promoting initiation of autophagy.
- MTMR3 (Phosphatidylinositol-3,5-bisphosphate 3-phosphatase MTMR3) down-regulates the activity of MTOR; target in mTORC1.
  Evidence (PMID 26787466; Homo sapiens, HEK-293 cell): The PtdIns3-phosphatase MTMR3 interacts with mTORC1 and suppresses its activity.
- TSC (complex: TSC2, TSC1) down-regulates the activity of MTOR (indirect).
  Evidence (PMID 12271141; Homo sapiens, HEK-293 cell, U2-OS cell): These findings strongly implicate the tuberin-hamartin tumor suppressor complex as an inhibitor of mtor
- TSC1 (Hamartin) down-regulates the activity of MTOR (indirect).
  Evidence (PMID 12271141; Homo sapiens, HEK-293 cell, U2-OS cell): These findings strongly implicate the tuberin-hamartin tumor suppressor complex as an inhibitor of mtor. Here, we show that hamartin and tuberin function together to inhibit mammalian target of rapamycin (mtor)-mediated signaling to eukaryotic initiation factor 4e-binding protein 1 (4e-bp1) and ribosomal protein s6 kinase 1 (s6k1).
- TSC2 (Tuberin) down-regulates the activity of MTOR (indirect).
  Evidence (PMID 12271141; Homo sapiens, HEK-293 cell, U2-OS cell): These findings strongly implicate the tuberin-hamartin tumor suppressor complex as an inhibitor of mtor
- DEPTOR (DEP domain-containing mTOR-interacting protein) down-regulates the activity of MTOR by binding.
  Evidence (PMID 19446321; Homo sapiens, HEK-293 cell): DEPTOR is an mTOR inhibitor frequently overexpressed in multiple myeloma cells and required for their survival
- FKBP8 (Peptidyl-prolyl cis-trans isomerase FKBP8) down-regulates MTOR by binding.
  Evidence (PMID 17991864; Homo sapiens): Fkbp38 binds to mtor and inhibits its activity in a manner similar to that of the fkbp12-rapamycin complex.
- TM9SF4 (Transmembrane 9 superfamily member 4) down-regulates the activity of MTOR by binding.
  Evidence (PMID 29125601; Homo sapiens, HEK-293 cell): TM9SF4 inhibited mTOR activity in HEK293 cells. Under nutrient starvation, TM9SF4 functions to facilitate mTOR inactivation, resulting in an enhanced autophagic flux, which serves to protect cells from apoptotic cell death.
- 1-[4-[1-(1,4-dioxaspiro[4.5]decan-8-yl)-4-(8-oxa-3-azabicyclo[3.2.1]octan-3-yl)-6-pyrazolo[3,4-d]pyrimidinyl]phenyl]-3-methylurea (chemical) down-regulates MTOR by chemical inhibition.
  Evidence (Other; Homo sapiens; Selleck;ATP-competitive inhibitor mTOR)
- 1-[4-[[2-(2-amino-5-pyrimidinyl)-7-methyl-4-(4-morpholinyl)-6-thieno[3,2-d]pyrimidinyl]methyl]-1-piperazinyl]-2-hydroxy-1-propanone (chemical) down-regulates MTOR by chemical inhibition.
  Evidence (Other; Homo sapiens; Selleck)
- 4-[6-[4-(methoxycarbonylamino)phenyl]-4-(4-morpholinyl)-1-pyrazolo[3,4-d]pyrimidinyl]-1-piperidinecarboxylic acid methyl ester (chemical) down-regulates MTOR by chemical inhibition.
  Evidence (Other; Homo sapiens; Selleck;ATP-competitive inhibitor mTOR)
- AP 23573 (chemical) down-regulates MTOR by chemical inhibition.
  Evidence (PMID 20554235; Homo sapiens, muscle): Deforolimus was well tolerated on the schedule tested in this trial with toxicity and pharmacokinetic profiles that were similar to that of other mtor inhibitors.
- AZD-8055 (chemical) down-regulates MTOR by chemical inhibition.
  Evidence (Other; Homo sapiens; Selleck;ATP-competitive inhibitor mTOR)
- CH5132799 (chemical) down-regulates MTOR by chemical inhibition.
  Evidence (Other; Homo sapiens; Selleck)
- GSK1059615 (chemical) down-regulates MTOR by chemical inhibition.
  Evidence (Other; Homo sapiens; Selleck)
- Ku-0063794 (chemical) down-regulates MTOR by chemical inhibition.
  Evidence (PMID 20884880; Homo sapiens, muscle, smooth muscle): Sgk-1 activation in response to stretch is blocked by insulin-like growth factor (igf)-1 receptor inhibitor and mammalian target of rapamycin complex (mtorc)2 inhibitor (ku-0063794) but not mtorc1 inhibitor (rapamycin).
- PKI-587 (chemical) down-regulates MTOR by chemical inhibition.
  Evidence (Other; Homo sapiens; Selleck)
- PP121 (chemical) down-regulates MTOR by chemical inhibition.
  Evidence (Other; Homo sapiens; Selleck)
- Palomid 529 (chemical) down-regulates MTOR by chemical inhibition.
  Evidence (Other; Homo sapiens; Selleck)
- Temsirolimus (chemical) down-regulates MTOR by chemical inhibition.
  Evidence (PMID 21081844; Homo sapiens): Temsirolimus, an inhibitor of mammalian target of rapamycin (mtor) complex 1, is approved for the treatment of metastatic renal cell carcinoma (rcc).
- WAY-600 (chemical) down-regulates MTOR by chemical inhibition.
  Evidence (Other; Homo sapiens; Selleck;ATP-competitive inhibitor mTOR)
- WYE-687 (chemical) down-regulates MTOR by chemical inhibition.
  Evidence (Other; Homo sapiens; Selleck;ATP-competitive inhibitor mTOR)
- XL765 (chemical) down-regulates MTOR by chemical inhibition.
  Evidence (Other; Homo sapiens; Selleck)
- everolimus (chemical) down-regulates MTOR by chemical inhibition.
  Evidence (PMID 20689758; Homo sapiens, melanoma cell): M14, m288, and skmel28 (sensitive and resistant) were exposed to rad001, an mtor inhibitor, and to ly294002, a pi3k inhibitor.
- sirolimus (chemical) down-regulates the activity of MTOR by chemical inhibition.
  Evidence (PMID 7566123; Homo sapiens): Consistent with an essential role for FRAP kinase activity in vivo, autophosphorylation of FRAP is inhibited by FKBP12-rapamycin.
- sirolimus (chemical) down-regulates MTOR by chemical inhibition.
  Evidence (PMID 18636076; Homo sapiens): Rapamycin is an immunosuppressive drug that binds simultaneously to the 12-kda fk506- and rapamycin-binding protein (fkbp12, or fkbp) and the fkbp-rapamycin binding (frb) domain of the mammalian target of rapamycin (mtor) kinase. autophagy is negatively regulated by the mammalian target of rapamycin (mtor) and can be induced in all mammalian cell types by the mtor inhibitor rapamycin.
  Evidence (PMID 21757781; Homo sapiens): Rapamycin is an immunosuppressive drug that binds simultaneously to the 12-kda fk506- and rapamycin-binding protein (fkbp12, or fkbp) and the fkbp-rapamycin binding (frb) domain of the mammalian ta rget of rapamycin (mtor) kinase. autophagy is negatively regulated by the mammalian target of rapamycin (mtor) and can be induced in all mammalian cell types by the mtor inhibitor rapamycin.
  Evidence (PMID 17350953; Homo sapiens): Rapamycin is an immunosuppressive drug that binds simultaneously to the 12-kda fk506- and rapamycin-binding protein (fkbp12, or fkbp) and the fkbp-rapamycin binding (frb) domain of the mammalian target of rapamycin (mtor) kinase. autophagy is negatively regulated by the mammalian target of rapamycin (mtor) and can be induced in all mammalian cell types by the mtor inhibitor rapamycin.
- torin 2 (chemical) down-regulates MTOR by chemical inhibition.
  Evidence (PMID 23436801; Homo sapiens; ATP-competitive inhibitor): Torin2, a second generation atp-competitive inhibitor that is potent and selective for mtor..
- torkinib (chemical) down-regulates the activity of MTOR by chemical inhibition.
  Evidence (PMID 22037378; in vitro): Our data set represents the most detailed comprehensive assessment of the reactivity of known and clinical kinase inhibitors across the kinome published to date.   The data also show that for at least 15 of the 27 kinases that are the primary, intended targets for the compounds tested and that are represented in the assay panel, selective inhibitors, as assessed by both absolute selectivity across the kinome and selectivity relative to the primary target, are among the 72 tested here.
- torkinib (chemical) down-regulates MTOR by chemical inhibition.
  Evidence (Other; Homo sapiens; Selleck)
- DUSP16 (Dual specificity protein phosphatase 16) down-regulates the activity of MTOR by dephosphorylation.
  Evidence (PMID 25077541; Homo sapiens): MKP7 represses mTOR function. These results suggest that MKP7 could directly dephosphorylate pmTOR and pPRAS40 and forming complexes with these two proteins ( xref ).
- ABL1 (Tyrosine-protein kinase ABL1) down-regulates MTOR by phosphorylation.
  Evidence (PMID 10753870; Homo sapiens): Abl binds directly to raft1 and phosphorylates raft1 in vitro and in vivo. c-abl inhibits autophosphorylation of raft1 and raft1-mediated phosphorylation p70(s6k).
- RPS6K (protein family: RPS6KA5, RPS6KA4, RPS6KA3, RPS6KA2, RPS6KA1) down-regulates the activity of MTOR by phosphorylation at Thr2446 (NKRSRTRtDSYSAGQ), Ser2448 (RSRTRTDsYSAGQSV).
  Evidence (PMID 15905173; Homo sapiens): Importantly, phosphorylation of mTOR by S6K1 occurs at threonine 2446/serine 2448. This region has been shown previously to be part of a regulatory repressor domain. These sites are also constitutively phosphorylated in the breast cancer cell line MCF7 carrying an amplification of the S6K1 geneit has been proposed that other inputs, in addition to phosphorylation of Thr-2446/Ser-2448 by S6K1, are part of the mechanism involved in inhibiting this repressor domain
- RPS6KB1 (Ribosomal protein S6 kinase beta-1) down-regulates the activity of MTOR by phosphorylation at Thr2446 (NKRSRTRtDSYSAGQ).
  Evidence (PMID 15905173; Homo sapiens): Importantly, phosphorylation of mTOR by S6K1 occurs at threonine 2446/serine 2448. This region has been shown previously to be part of a regulatory repressor domain. These sites are also constitutively phosphorylated in the breast cancer cell line MCF7 carrying an amplification of the S6K1 geneit has been proposed that other inputs, in addition to phosphorylation of Thr-2446/Ser-2448 by S6K1, are part of the mechanism involved in inhibiting this repressor domain
- AKT (protein family: AKT1, AKT2, AKT3) acts, with unknown effect, on MTOR by phosphorylation at Thr2446 (NKRSRTRtDSYSAGQ), Ser2448 (RSRTRTDsYSAGQSV).
  Evidence (PMID 10910062; Homo sapiens): AKT phosphorylated mTOR at two COOH-terminal sites (Thr2446 and Ser2448) in vitro, Ser2448 was the major phosphorylation site in insulin-stimulated or -activated AKT-expressing human embryonic kidney cells. These results demonstrate that mTOR is a direct target of the PI3K-AKT signaling pathway in mitogen-stimulated cells, and that the identified AKT phosphorylation sites are nested within a repressor domain that negatively regulates the catalytic activity of mTOR.
- AKT1 (RAC-alpha serine/threonine-protein kinase) acts, with unknown effect, on MTOR by phosphorylation at Ser2448 (RSRTRTDsYSAGQSV).
  Evidence (PMID 10910062; Homo sapiens): Although AKT phosphorylated mTOR at two COOH-terminal sites (Thr2446 and Ser2448) in vitro, Ser2448 was the major phosphorylation site in insulin-stimulated or -activated AKT-expressing human embryonic kidney cells. Transient transfection assays with mTOR mutants bearing Ala substitutions at Ser2448 and/or Thr2446 indicated that AKT-dependent mTOR phosphorylation was not essential for either PHAS-I phosphorylation or p70S6K activation in HEK cells.